Relations of Homo sapiens RNA28SN5 in Comparative Toxicogenomics Database, through Pathway Commons

RNA28SN5 is affected by chloropicrin [PMID 28476498]; temozolomide [PMID 31758290]; tunicamycin [PMID 29453283].